# 2-Bromophenol
KEGG compound C14841
Also called: o-Bromophenol

[Properties]
- Formula: C6H5BrO
- Exact mass: 171.9524
- Mol weight: 173.01

[Reactions]
- Bromobenzene-2,3-oxide <=> 2-Bromophenol (R07074)

[Pathways]
- Metabolism of xenobiotics by cytochrome P450 (map00980)

[Cross-references]
- CAS: 95-56-7
- PubChem: 17395839
- ChEBI: 34264
- KNApSAcK: C00036481
- PDB-CCD: 2BR[PDBj]
- J-GLOBAL: J3.565C
